Gene cluster studied by experiment.
Organism: Chitinophaga pinensis
Genome: NC_013132.1 , 3842071-3855811
Loci: Cpin_3123-Cpin_3129
Evidence: mass spectrometry, high performance anion exchange chromatography
PMID: 28069559

Genes in order:

CPIN_RS15535, 1-3420 (+): transporter, TC 1.B.14.6.1
CPIN_RS15540, 3442-4908 (+): transporter, TC 8.A.46.1.3
CPIN_RS15545, 4982-7168 (+): CAZyme, GH89
CPIN_RS15550, 7225-7593 (-): transcription factor, DUF24,DBD-SUPERFAMILY + 0044258
CPIN_RS15555, 7658-8647 (+): CAZyme, CE1
CPIN_RS15560, 8653-12348 (-): CAZyme, GT2 + GH26 + GH158
CPIN_RS15565, 12392-13741 (-): CAZyme, GH158

Name of this entry: glucomannan degradation locus of Chitinophaga pinensis (PUL0438).